Direct import of external N-acetylglucosamine (GlcNAc) induces the signaling, but its metabolism is not required for GlcNAc signaling
N-acetylglucosamine Signaling: Transcriptional Dynamics of a Novel Sugar Sensing Cascade in a Model Pathogenic Yeast, Candida albicans. Kongara Hanumantha Rao, et al. J Fungi (Basel). 2021 Jan;7(1):65. PMC7832408, F1

Direct import of external N-acetylglucosamine (GlcNAc) induces the signaling, but its metabolism is not required for GlcNAc signaling. Detection of external, non-phosphorylated GlcNAc provides sensitivity against internally synthesized GlcNAc-6-phosphate. (A) The internal de novo synthesized GlcNAc-6-P is utilized in the anabolic processes/functions, such as chitin synthesis, N-glycosylation, GPI-anchors, etc., and is not involved in the GlcNAc signaling pathway. De novo synthesis of GlcNAc-6-P involves sequential action of GlcN-6-P synthase (Gfa1) and GlcN-6-P acetyltransferase (Gna1) from fructose-6-P (Glycolysis). GlcNAc-6-P gets further converted to UDP-GlcNAc by the sequential action of phosphor acetylglucosamine mutase (Agm1) and UDP-GlcNAc pyrophosphorylase (Uap1) []. (B) The internalized GlcNAc through the GlcNAc specific transporter (Ngt1) can directly induce the signaling by binding to GlcNAc sensor (Ngs1). GlcNAc is also metabolized to GlcNAc-6-P by GlcNAc kinase (Hxk1), which is either catabolized using sequential action of Deacetylase (Dac1) and Deaminase (Nag1) to provide energy, or converted to UDP-GlcNAc involved in anabolic functions. The overlapping area between A and B represents the steps that are common to both the de novo pathway and imported GlcNAc pathway used for anabolic functions. Note: while steps involved in the anabolic pathways are represented with green arrows, the steps involved in the GlcNAc catabolic and GlcNAc signaling pathways are represented with blue and orange arrows, respectively.
